Curated chemical-gene interactions, Comparative Toxicogenomics Database
Organism: organism not stated

Interactions in context:
- CYP17A1 protein results in increased chemical synthesis of the compound (PMID 22285649)

Compound: 17-alpha-Hydroxypregnenolone (MeSH D006907)
